# 2-hydroxymuconate tautomerase
EC 5.3.2.6
Class: Isomerases > Intramolecular oxidoreductases > Interconverting keto- and enol-groups
Systematic name: (2Z,4E)-2-hydroxyhexa-2,4-dienedioate keto---enol isomerase
Also called: 4-oxalocrotonate tautomerase (misleading); 4-oxalocrotonate isomerase (misleading); cnbG (gene name); praC (gene name); xylH (gene name)

## Reaction
(2Z,4E)-2-hydroxyhexa-2,4-dienedioate = (3E)-2-oxohex-3-enedioate

## Reactions in KEGG
2-Hydroxymuconate <=> gamma-Oxalocrotonate (R03966)
2-Hydroxy-5-methyl-cis,cis-muconate <=> 2-Oxo-5-methyl-cis-muconate (R05389)

## Substrates
(2Z,4E)-2-hydroxyhexa-2,4-dienedioate

## Products
(3E)-2-oxohex-3-enedioate

## Pathways
Benzoate degradation (map00362)
Dioxin degradation (map00621)
Xylene degradation (map00622)
Metabolic pathways (map01100)
Microbial metabolism in diverse environments (map01120)

## Comment
Involved in the meta-cleavage pathway for the degradation of phenols, modified phenols and catechols. The enol form (2Z,4E)-2-hydroxyhexa-2,4-dienedioate is produced as part of this pathway and is converted to the keto form (3E)-2-oxohex-3-enedioate by the enzyme [6]. Another keto form, (4E)-2-oxohex-4-enedioate (4-oxalocrotonate), was originally thought to be produced by the enzyme [1,2] but later shown to be produced non-enzymically [5].

## Orthologs
4-oxalocrotonate tautomerase (praC, xylH, K01821): E. coli pptA

## History
EC 5.3.2.6 created 2012

## References
Whitman CP et al. Chemical and enzymatic ketonization of 2-hydroxymuconate, a conjugated enol. J Am Chem Soc 113:3154-3162 (1991)
Whitman CP et al. Stereospecific ketonization of 2-hydroxymuconate by 4-oxalocrotonate tautomerase and 5-(carboxymethyl)-2-hydroxymuconate isomerase. J Am Chem Soc 114:10104-10110 (1992)
Subramanya HS et al. Enzymatic ketonization of 2-hydroxymuconate: specificity and mechanism investigated by the crystal structures of two isomerases. Biochemistry 35:792-802 (1996) PMID:8547259
Stivers JT et al. Catalytic role of the amino-terminal proline in 4-oxalocrotonate tautomerase: affinity labeling and heteronuclear NMR studies. Biochemistry 35:803-13 (1996) PMID:8547260
Wang SC et al. Kinetic and stereochemical analysis of YwhB, a 4-oxalocrotonate tautomerase homologue in Bacillus subtilis: mechanistic implications for the YwhB- and 4-oxalocrotonate tautomerase-catalyzed reactions. Biochemistry 46:11919-29 (2007) PMID:17902707
Kasai D et al. Uncovering the protocatechuate 2,3-cleavage pathway genes. J Bacteriol 191:6758-68 (2009) PMID:19717587
